stress activated transcription factor atfs-1
KEGG ortholog K29061
Symbol: ATFS1
